TOM22 (SGD:S000005075)
GO-CAM causal activity model. Organism: Saccharomyces cerevisiae S288C.

Annotated activities:
- TOM22 acts in protein insertion into mitochondrial outer membrane [mutant phenotype: PMID 12628251]
- TOM22 acts in protein import into mitochondrial matrix [mutant phenotype: PMID 10519552]
Other statements:
- TOM22 (contributes to transmembrane protein transporter activity) [mutant phenotype: PMID 10519552]
- TOM22 (located in mitochondrial outer membrane) [high throughput direct assay: PMID 16407407]
- TOM22 (located in mitochondrion) [high throughput direct assay: PMID 24769239]
- TOM22 (part of mitochondrial outer membrane translocase complex) [direct assay: PMID 9774667]